Adrenodoxin, mitochondrial (gene FDX1, UniProt P00257, BMDBP01947)

Organism: Bos taurus
Type: enzyme
General function: Energy production and conversion
Specific function: Essential for the synthesis of various steroid hormones. Participates in the reduction of mitochondrial cytochrome P450 for steroidogenesis. Transfers electrons from adrenodoxin reductase to CYP11A1, a cytochrome P450 that catalyzes cholesterol side-chain cleavage to produce pregnenolone, the precursor of most steroid hormones. Does not form a ternary complex with adrenodoxin reductase and CYP11A1 but shuttles between the two enzymes to transfer electrons.

Associated metabolites
Iron